membrane fusion protein, heavy metal efflux system
KEGG ortholog K15727
Symbol: czcB, cusB, cnrB

Functional classification:
  KEGG Orthology (KO) > Brite Hierarchies > Protein families: signaling and cellular processes > Transporters
  Transporters > Other transporters > Accessory factors involved in transport

Genes in model organisms:
  Pseudomonas aeruginosa PAO1: czcB
  Synechocystis sp. PCC 6803: slr6042

Cross-references:
  COG: COG0845
  TC: 8.A.1.2.1 2.A.6.1

References:
  Legatzki A et al. Interplay of the Czc system and two P-type ATPases in conferring metal resistance to Ralstonia metallidurans. J Bacteriol 185:4354-61 (2003) doi:10.1128/JB.185.15.4354-4361.2003
  Rensing C et al. New functions for the three subunits of the CzcCBA cation-proton antiporter. J Bacteriol 179:6871-9 (1997) PMID:9371429
  Diels L et al. The czc operon of Alcaligenes eutrophus CH34: from resistance mechanism to the removal of heavy metals. J Ind Microbiol 14:142-53 (1995) PMID:7766206
